stearidonate biosynthesis (cyanobacteria)

Organisms with evidence: Synechocystis sp. PCC 6803
Source: MetaCyc

Steps:
1. a 1-γ-linolenoyl 2-acyl-sn-glycerol 3-phosphate + oxygen + 2 reduced ferredoxin [iron-sulfur] cluster + 2 H+ => a 1-stearidonoyl 2-acyl-sn-glycerol 3-phosphate + 2 H2O + 2 oxidized ferredoxin [iron-sulfur] cluster (EC 1.14.19.36; RXN-16070)
   enzyme: γ-linolenoyl-lipid 15-desaturase [Synechocystis sp. PCC 6803], encoded by desB (sll1441)

Genes (1): desB

Identifier: PWY-7595
Pathway class: Polyunsaturated Fatty Acid Biosynthesis
Expected taxonomic range: Cyanobacteriota
